WDR5B (WD repeat domain 5B)
Signalling relations curated in SPIKE. Organism: Homo sapiens.

- Interacts with: CUL4B (Y2H) [PMID 17145710]; KMT2D (Y2H) [PMID 17145710]; DDB1 (Y2H) [PMID 17145710]; ESR1 (Y2H) [PMID 17145710]; ASH2L (Y2H) [PMID 17145710]; GRWD1 (Y2H) [PMID 17145710]; RBBP5 (Y2H) [PMID 17145710]